Glutathione metabolism
Homo sapiens pathway, WikiPathways WP100
Classified as: glutathione metabolic pathway

Glutathione is a major antioxidant in all forms of life and an indicator of cellular oxidative stress. Reduction by the GSR enzyme utilizes NADPH as an electron donor. In a reduced form, glutathione is metabolized in multiple ways leading to the biosynthesis of mercapturonate, glutamate, glycine, cysteine and other amino acids.

Proteins on this pathway have targeted assays available via the CPTAC Assay Portal

How the pathway is wired (the order is not curated; it follows the arrows of the diagram):
1. [Amino acid metabolism] <-> L-Amino acid (dashed line)
2. L-Amino acid leads to Cysteinyl-glycine (catalysed by (GGTLA1 (GGT5), GGT1))
3. Cysteinyl-glycine leads to L-Cysteine + Glycine (catalysed by ANPEP)
4. L-Cysteine <-> [Taurine and hypotaurine metabolism] (dashed line)
5. [Glutamate metabolism] <-> L-Glutamate (dashed line)
6. L-Glutamate leads to g-L-Glutamyl-L-cysteine (also taking part, side not shown in the drawing: L-Cysteine; catalysed by (GCLC, GCLM))
7. g-L-Glutamyl-L-cysteine leads to 5-Oxoproline (catalysed by 2.3.2.4)
8. g-L-Glutamyl-L-cysteine leads to L-Cysteine (catalysed by 2.3.2.4)
9. g-L-Glutamyl-L-cysteine leads to Glutathione (reduced) (also taking part, side not shown in the drawing: Glycine; promoted by GSS)
10. g-L-Glutamyl-L-cysteine leads to Bis-g-glutamylcystine (catalysed by 1.8.1.13)
11. 5-Oxoproline leads to L-Glutamate (catalysed by OPLAH)
12. Glutathione (reduced) leads to L-Glutamate
13. Glutathione (reduced) leads to (5-L-Glutamyl)-L-amino acid (catalysed by (GGTLA1 (GGT5), GGT1))
14. Glutathione (reduced) leads to Cysteinyl-glycine (catalysed by (GGTLA1 (GGT5), GGT1, 3.4.11.4))
15. Glutathione (reduced) leads to R-S-Glutathione (modified by (GSTA1, GSTM2, GSTA5, GSTT2, GSTT1, GSTM1); with RX)
16. Glutathione (reduced) leads to Glutamylcysteinyl-glycylspermidine (catalysed by 6.3.1.8)
17. Glutathione (reduced) leads to 3.5.1.78
18. (5-L-Glutamyl)-L-amino acid leads to L-Amino acid + 5-Oxoproline (catalysed by 2.3.2.4)
19. R-S-Glutathione leads to R-S-Alanylglycine + L-Glutamate (modified by (GGT1, GGTLA1 (GGT5)))
20. R-S-Alanylglycine leads to R-S-Alanine + Glycine (promoted by ANPEP)
21. R-S-Alanine + Acetyl-CoA leads to R-S-Mercapturonate (catalysed by 2.3.1.80)
22. Glutamylcysteinyl-glycylspermidine -- 3.5.1.78
23. [Cysteine metabolism] leads to L-Cysteine (dashed line)
24. [Cyanoamino acid metabolism] leads to Glycine (dashed line)
25. (IDH1, 1.1.1.43, G6PD) leads to GSR (also taking part, side not shown in the drawing: NADPH)
26. (IDH1, 1.1.1.43, G6PD) leads to GSR (also taking part, side not shown in the drawing: NADP+)
27. (1.8.4.4, 1.8.4.1, GPX1, GPX2, 1.8.4.3, 1.8.4.7, 1.8.5.1, 1.8.4.2, GPX3, 1.5.4.1, 1.11.1.12, 1.8.3.3, GPX4, 2.8.1.3) leads to Oxidized glutathione
28. (1.8.4.4, 1.8.4.1, GPX1, GPX2, 1.8.4.3, 1.8.4.7, 1.8.5.1, 1.8.4.2, GPX3, 1.5.4.1, 1.11.1.12, 1.8.3.3, GPX4, 2.8.1.3) leads to Glutathione (reduced)
29. Oxidized glutathione leads to Glutathione (reduced) (catalysed by GSR)

Members (20): GGT5, GGT1, GPX1, GSR, ANPEP, GSTA1, GSTM2, GPX2, GSS, GCLC, GSTA5, IDH1, GCLM, GPX3, GSTT2, OPLAH, GSTT1, GPX4, G6PD, GSTM1

Compounds: g-L-Glutamyl-L-cysteine (KEGG Compound C00669), L-Cysteine (KEGG Compound C00097), Cysteinyl-glycine (KEGG Compound C01419), Glycine (HMDB0000123), 5-Oxoproline (KEGG Compound C01879), L-Glutamate (KEGG Compound C00025), NADPH (HMDB0000221), (5-L-Glutamyl)-L-amino acid (KEGG Compound C03740), R-S-Mercapturonate (CHEBI:47911), L-Amino acid (KEGG Compound C00151), Bis-g-glutamylcystine (KEGG Compound C03646), R-S-Alanine (KEGG Compound C05726), Glutamylcysteinyl-glycylspermidine (PubChem-compound 440772), NADP+ (HMDB0000217), Glutathione (reduced) (KEGG Compound C00051), R-S-Alanylglycine (KEGG Compound C05729), Acetyl-CoA (HMDB0001206), R-S-Glutathione (KEGG Compound C02320), Oxidized glutathione (KEGG Compound C00127)

Linked pathways: Glutamate metabolism; Cysteine metabolism; Taurine and hypotaurine metabolism; Cyanoamino acid metabolism; Amino acid metabolism
Diagram labels: g-Glutamyl Cycle; glutathione recycling; Glutathione utilization
Notes on components:
- GGT1: (5-L-Glutamyl)-L-amino acid
References:
- Wu G et al. (2004) Glutathione metabolism and its implications for health. J Nutr. PMID 14988435